A compound

[Properties]
  Formula: C6H7NO2
  Exact mass: 125.0477
  Mol weight: 125.1253

The compound described above: N-Furfurylformamide
KEGG compound C02854

[Cross-references]
  CAS: 72693-10-8
  PubChem: 5792
